Pathway figure: Drug screening of the lysosomal pathway by the lysosomal-METRIQ probe
Paper: Identification of a factor controlling lysosomal homeostasis using a novel lysosomal trafficking probe. Shunsuke Ishii, et al. Sci Rep. 2019;9:11635. PMC6690932, Figure 3

Caption: Drug screening of the lysosomal pathway by the lysosomal-METRIQ probe. Evaluation of the effects of known cancer-related inhibitors against the membrane-trafficking pathway and lysosomal activity. HeLa Tet-On cells expressing the lysosomal-METRIQ probe were cultured in regular medium with Dox for 48 h and treated with each drug from the SCADS inhibitor library for 12 h prior to analysis. The red/green fluorescence ratio was measured using flow cytometry. Kenpaullone obtained from ALEXIS and Calbio chem is indicated with * and **, respectively. Candidate membrane trafficking or lysosomal activity downregulators are coloured in blue. Candidate lysosomal biogenesis upregulators are coloured in red.
